# POLR1D
Organism: Homo sapiens
Identifier: P0DPB5
Protein name: Protein POLR1D, isoform 2

Regulation collected from pathway and interaction resources:
1. Binding partners, no direction known: MAGEA11 [HPRD, SPIKE; PMID 16189514]; NFKBIB [CancerCellMap, HPRD, NetPath, SPIKE, Wang; PMID 14743216, 17145710]; POLR1C [BioGRID, HINT, HPRD, HuRI, IntAct, Lit-BM-17, SPIKE; PMID 37222571, 33335104, 33558764, 33558766, 33674783, 33961781, 34671025, 34675218, 34887565, 35271311, 36271492, 37165065, 8955128, 16189514, 21988832, 25416956, 32296183]

Intercellular roles and location: intracellular
NetPath pathways: Tumor necrosis factor (TNF) alpha